5-phospho-alpha-D-ribose 1-diphosphate biosynthesis in Fusobacterium nucleatum subsp. nucleatum (strain ATCC 25586 / DSM 15643 / BCRC 10681 / CIP 101130 / JCM 8532 / KCTC 2640 / LMG 13131 / VPI 4355)

Class: Metabolic intermediate biosynthesis

Sub-pathway: 5-phospho-alpha-D-ribose 1-diphosphate from D-ribose 5-phosphate (route I)
Step 1 of 1: Ribose-phosphate pyrophosphokinase, gene prs (FN1992), UniProt Q8RHM2, EC 2.7.6.1
  D-ribose 5-phosphate + ATP = 5-phospho-alpha-D-ribose 1-diphosphate + AMP + H(+) [RHEA:15609]
  Cofactors: Mg(2+)
  Location: Cytoplasm
  Evidence for the pathway: by sequence model
